Heme O biosynthesis in Prochlorococcus marinus (strain MIT 9215)

Class: Porphyrin-containing compound metabolism

Sub-pathway: heme O from protoheme
Step 1 of 1: Protoheme IX farnesyltransferase, gene ctaB (P9215_05271), UniProt A8G3G2, EC 2.5.1.141
  heme b + (2E,6E)-farnesyl diphosphate + H2O = Fe(II)-heme o + diphosphate [RHEA:28070]
  Location: Cell inner membrane; Multi-pass membrane protein
  Function: Converts heme B (protoheme IX) to heme O by substitution of the vinyl group on carbon 2 of heme B porphyrin ring with a hydroxyethyl farnesyl side group.
  Evidence for the pathway: by sequence model
